MNXR181245: alcohol dehydrogenase [NAD(P)+]

Reaction: NADH (MNXM10) + H(+) (MNXM1) + Phellandral (MNXM74856) = (R)-linalool (MNXM1106989) + NAD(+) (MNXM8)
Mass and charge balanced.
Compounds:
- NADH (MNXM10; chebi:57945), C21H27N7O14P2, charge -2, SMILES NC(=O)C1=CN([C@@H]2O[C@H](COP(=O)([O-])OP(=O)([O-])OC[C@H]3O[C@@H](N4C=NC5=C4N=CN=C5N)[C@H](O)[C@@H]3O)[C@@H](O)[C@H]2O)C=CC1
- H(+) (MNXM1; mnx:PROTON), H, charge 1, SMILES [H+]
- Phellandral (MNXM74856; chebi:167401), C10H16O, charge 0, SMILES CC(C)C1CC=C(C=O)CC1
- (R)-linalool (MNXM1106989; chebi:28), C10H18O, charge 0, SMILES C=C[C@](C)(O)CCC=C(C)C
- NAD(+) (MNXM8; chebi:57540), C21H26N7O14P2, charge -1, SMILES NC(=O)C1=CC=C[N+]([C@@H]2O[C@H](COP(=O)([O-])OP(=O)([O-])OC[C@H]3O[C@@H](N4C=NC5=C4N=CN=C5N)[C@H](O)[C@@H]3O)[C@@H](O)[C@H]2O)=C1
EC numbers: 1.1.1.71 (alcohol dehydrogenase [NAD(P)(+)])

The same reaction in each source database:
- ModelSEED rxn35909 (alcohol dehydrogenase [NAD(P)+]; ALCOHOL-DEHYDROGENASE-NADP+-RXN.c.metaexp.CPD-12467_CPD-8996_NAD_NADH; alcohol dehydrogenase [NAD(P)]; alcohol:NAD(P)+ oxidoreductase; aldehyde reductase (NADPH/NADH); retinal reductase): NAD + (-)-Linalool = NADH + H+ + 4-isopropylcyclohexenecarbaldehyde
